Vitamin B2 metabolism: reactions of human microbiome metabolites

Source: MiMeDB, the Microbial Metabolites Database

Reactions (main precursor => main product):
Flavin mononucleotide => Phosphate; enzyme: acid phosphatase 1, soluble; type: acid phosphatase (fmn); source VMH